Lipopolysaccharide Biosynthesis Recycling in Escherichia coli BL21(DE3)
Subsystem of iECD_1391, a genome-scale metabolic model of Escherichia coli BL21(DE3). It holds 2 reactions and 6 genes.

reaction | equation | compartment | EC | gene rule | PMID
ENLIPIDAt1ex: Phosphoethanolamine lipid IVa transport via vector periplasm to extracellular | Periplasmic lipid A binding protein + 1' Phosphoethanolamin lipidIVa => 1' Phosphoethanolamin lipidIVa | periplasm | - | (yhbG and yjgP and yjgQ) or (yhbG and yjgP and yjgQ and yrbK) | -
ENLIPIDAt2ex: Phosphoethanolamine lipid IVa transport via vector periplasm to extracellular | 1' Phosphoethanolamin lipidIVa [periplasm] => Periplasmic lipid A binding protein [periplasm] + 1' Phosphoethanolamin lipidIVa [extracellular space] | several | - | imp and rlpB | -